# n G13201 <=> (n-1) di-trans,poly-cis-Undecaprenyl diphosphate + G13202
KEGG reaction R12823

[Equation]
n G13201 <=> (n-1) di-trans,poly-cis-Undecaprenyl diphosphate + G13202

[Compounds]
- di-trans,poly-cis-Undecaprenyl diphosphate (C04574, C55H92O7P2)

[Pathways]
- Teichoic acid biosynthesis (map00552)

[Enzymes]
- (EC 2.4.1.-)

[Orthologs]
- teichoic acid polymerase (K25659)
